MNXR157608: Galactolipid galactosyltransferase(20:5(5Z,8Z,11Z,14Z,17Z)/16:3(6Z,9Z,12Z))

Reaction: 1,2-Diacyl-sn-glycerol(16:1(9Z)/16:2(9Z,12Z)) + Digalactosyl-diacylglycerol(20:5(5Z,8Z,11Z,14Z,17Z)/16:3(6Z,9Z,12Z)) = 1,2-Diacyl-3-O-galactosyl-sn-glycerol(16:1(9Z)/16:2(9Z,12Z)) + 1,2-Diacyl-3-O-galactosyl-sn-glycerol(20:5(5Z,8Z,11Z,14Z,17Z)/16:3(6Z,9Z,12Z))
Not balanced or not checked.
Compounds:
- 1,2-Diacyl-sn-glycerol(16:1(9Z)/16:2(9Z,12Z)) (MNXM1091521; biggM:12dgr1619Z162n4)
- Digalactosyl-diacylglycerol(20:5(5Z,8Z,11Z,14Z,17Z)/16:3(6Z,9Z,12Z)) (MNXM1092847; biggM:dgdg205n3163n4)
- 1,2-Diacyl-3-O-galactosyl-sn-glycerol(16:1(9Z)/16:2(9Z,12Z)) (MNXM1093367; biggM:mgdg1619Z162n4)
- 1,2-Diacyl-3-O-galactosyl-sn-glycerol(20:5(5Z,8Z,11Z,14Z,17Z)/16:3(6Z,9Z,12Z)) (MNXM1093380; biggM:mgdg205n3163n4)

The same reaction in each source database:
- BiGG GGGT_EPA_HDTE_10_h (Galactolipid galactosyltransferase(20:5(5Z,8Z,11Z,14Z,17Z)/16:3(6Z,9Z,12Z))): Digalactosyl-diacylglycerol(20:5(5Z,8Z,11Z,14Z,17Z)/16:3(6Z,9Z,12Z)) + 1,2-Diacyl-sn-glycerol(16:1(9Z)/16:2(9Z,12Z)) = 1,2-Diacyl-3-O-galactosyl-sn-glycerol(16:1(9Z)/16:2(9Z,12Z)) + 1,2-Diacyl-3-O-galactosyl-sn-glycerol(20:5(5Z,8Z,11Z,14Z,17Z)/16:3(6Z,9Z,12Z))
